lagopodin B, lagopodin A biosynthetic gene cluster from Coprinopsis cinerea okayama7#130 (MIBiG BGC0002159)

Organism: Coprinopsis cinerea okayama7#130 (NCBI taxon 240176)
Biosynthetic class: terpene
Locus: AACS02000009.1, positions 70269-77999. Evidence linking the locus to the compound: Gene expression correlated with compound production; Knock-out studies; Heterologous expression
Annotation: completeness unknown, quality questionable, entry retired (Missing gene annotations).

Compounds
- lagopodin B: SMILES CC1(C)CC(=O)C[C@]1(C)C1=C(O)C(=O)C=CC1=O; database ids pubchem:90474186, npatlas:NPA033442
- lagopodin A: SMILES CC1=CC(=O)C(=CC1=O)[C@]2(CC(=O)CC2(C)C)C; database ids pubchem:101316806

References: PMID 31087720, doi:10.1111/mmi.14277